Prkcg
Mus musculus, iPTMnet

Note: the organism is that of the substrates

Substrates (phosphorylation sites) (2):
- Eif4e (eukaryotic translation initiation factor 4E): S209 (SIGNOR); PMID 8662663
- Prkcg (protein kinase C, gamma): T655 (UniProt); T674 (UniProt); PMID 17904530
